Possible Homo sapiens genes, matched automatically to the figure's text: MIR205, DLG2, MIR23A, PTEN, BAX, CTNNB1, TCF21, MMP10, MMP2, SMAD4, LRRK2, VEGFA, RUNX3, ZEB2, ZEB1

Caption: This schematic figure represents the main miRNAs and gene targets involved in the biological processes of ovarian cancer. miR-200 family are abundantly expressed in epithelial tissues. This miRNA induces the expression of CD44, which plays a key role in cell-to-cell interactions, adhesion, and migration. The cluster of the miR-23a is involved in the initiation and progression of ovarian cancer through affecting transcription factors like NF-κB and WNT pathway, regulating the transcription of various genes involved in cytokine production, cell survival, proliferation, and differentiation. miR-205 targets many biological processes like proliferation, differentiation, and migration and facilitates apoptosis in some ovarian cancer cells.
Paper: MicroRNAs as Biomarkers for Early Diagnosis, Prognosis, and Therapeutic Targeting of Ovarian Cancer. Yegane Mirahmadi, et al. J Oncol. 2021;2021:3408937. PMC8553480, F3
Pathway figure: MicroRNAs as Biomarkers for Early Diagnosis, Prognosis, and Therapeutic Targeting of Ovarian Cancer
